Pathway: pimeloyl-CoA biosynthesis
Organism: Bacillus licheniformis (strain ATCC 14580 / DSM 13 / JCM 2505 / CCUG 7422 / NBRC 12200 / NCIMB 9375 / NCTC 10341 / NRRL NRS-1264 / Gibson 46)

Class: Metabolic intermediate metabolism

Sub-pathway: pimeloyl-CoA from pimelate
Step 1 of 1: 6-carboxyhexanoate--CoA ligase, gene bioW (BLi00766), UniProt Q65ML3, EC 6.2.1.14
  heptanedioate + ATP + CoA = 6-carboxyhexanoyl-CoA + AMP + diphosphate [RHEA:14781]
  Cofactors: Mg(2+)
  Function: Catalyzes the transformation of pimelate into pimeloyl-CoA with concomitant hydrolysis of ATP to AMP.
  Evidence for the pathway: by sequence model
